Pathway: L-arginine biosynthesis
Organism: Alkaliphilus oremlandii (strain OhILAs) (Clostridium oremlandii (strain OhILAs))

Class: Amino-acid biosynthesis

Regulator: Arginine repressor, gene argR (Clos_1605), UniProt A8MFI5
  Location: Cytoplasm
  Function: Regulates arginine biosynthesis genes.
